# haloalkane dehalogenase
EC 3.8.1.5
Class: Hydrolases > Acting on halide bonds > In carbon-halide compounds
Systematic name: 1-haloalkane halidohydrolase
Also called: 1-chlorohexane halidohydrolase; 1-haloalkane dehalogenase

[Reaction]
1-haloalkane + H2O = a primary alcohol + halide

[Reactions in KEGG]
Bromochloromethane + H2O <=> Formaldehyde + Bromide + Cl- + 2 H+ (R03523)
1,3,4,6-Tetrachloro-1,4-cyclohexadiene + H2O <=> 2,4,5-Trichloro-2,5-cyclohexadiene-1-ol + Hydrochloric acid (R05369)
2,4,5-Trichloro-2,5-cyclohexadiene-1-ol + H2O <=> 2,5-Dichloro-2,5-cyclohexadiene-1,4-diol + Hydrochloric acid (R05370)
1-Haloalkane + H2O <=> Primary alcohol + Halide (R02337)
1,2-Dichloroethane + H2O <=> 2-Chloroethanol + Hydrochloric acid (R05284)
trans-1,3-Dichloropropene + H2O <=> trans-3-Chloro-2-propene-1-ol + Hydrochloric acid (R05367)
cis-1,3-Dichloropropene + H2O <=> cis-3-Chloro-2-propene-1-ol + Hydrochloric acid (R05368)
beta-1,2,3,4,5,6-Hexachlorocyclohexane + H2O <=> beta-2,3,4,5,6-Pentachlorocyclohexanol + Hydrochloric acid (R07669)
beta-2,3,4,5,6-Pentachlorocyclohexanol + H2O <=> beta-2,3,5,6-Tetrachloro-1,4-cyclohexanediol + Hydrochloric acid (R07670)

[Substrates]
1-haloalkane; H2O

[Products]
primary alcohol; halide

[Pathways]
Chlorocyclohexane and chlorobenzene degradation (map00361)
Chloroalkane and chloroalkene degradation (map00625)
Metabolic pathways (map01100)
Microbial metabolism in diverse environments (map01120)

[Comment]
Acts on a wide range of 1-haloalkanes, haloalcohols, haloalkenes and some haloaromatic compounds.

[Orthologs]
haloalkane dehalogenase (dhaA, K01563)

[History]
EC 3.8.1.5 created 1989

[References]
Keuning S et al. Purification and characterization of hydrolytic haloalkane dehalogenase from Xanthobacter autotrophicus GJ10. J Bacteriol 163:635-9 (1985) PMID:4019411
Scholtz R et al. Characterization of 1-chlorohexane halidohydrolase, a dehalogenase of wide substrate range from an Arthrobacter sp. J Bacteriol 169:5016-21 (1987) PMID:3667524
Yokota T et al. Purification and properties of haloalkane dehalogenase from Corynebacterium sp. strain m15-3. J Bacteriol 169:4049-54 (1987) PMID:3624201
